Reaction: campestanol,NADPH---hemoprotein reductase:oxygen 22S-oxidoreductase (hydroxylating)
KEGG reaction R07454

## Equation
Campestanol + Oxygen + [Reduced NADPH---hemoprotein reductase] <=> 6-Deoxocathasterone + [Oxidized NADPH---hemoprotein reductase] + H2O

## Compounds
- H2O (C00001, H2O)
- Oxygen (C00007, O2)
- [Reduced NADPH---hemoprotein reductase] (C03024)
- [Oxidized NADPH---hemoprotein reductase] (C03161)
- Campestanol (C15787, C28H50O)
- 6-Deoxocathasterone (C15798, C28H50O2)

## Substrate-product pairs
- Campestanol / 6-Deoxocathasterone (RC00773)

## Pathways
- Brassinosteroid biosynthesis (map00905)
- Metabolic pathways (map01100)
- Biosynthesis of secondary metabolites (map01110)

## Enzymes
- steroid 22S-hydroxylase (EC 1.14.14.178)
- (EC 1.14.13.-)

## Orthologs
- steroid 22S-hydroxylase (CYP90B, DWF4, K09587): Arabidopsis DWF4
- steroid 22S-hydroxylase (CYP724, D11, K12639): Arabidopsis CYP724A1
